1,6-dihydroxycyclohexa-2,4-diene-1-carboxylate dehydrogenase
Rhea reaction RHEA:11560

Enzyme classification: EC 1.3.1.25, 1,6-dihydroxycyclohexa-2,4-diene-1-carboxylate dehydrogenase
Equation: (1R,6S)-1,6-dihydroxycyclohexa-2,4-diene-1-carboxylate + NAD(+) = catechol + CO2 + NADH
Left side:
- (1R,6S)-1,6-dihydroxycyclohexa-2,4-diene-1-carboxylate: CHEBI:60129; formula C7H7O4, charge -1; SMILES O=C([O-])[C@@]1(O)C=CC=C[C@@H]1O
- NAD(+) [NAD(1−)]: CHEBI:57540; formula C21H26N7O14P2, charge -1; SMILES NC(=O)c1ccc[n+]([C@@H]2O[C@H](COP(=O)([O-])OP(=O)([O-])OC[C@H]3O[C@@H](n4cnc5c(N)ncnc54)[C@H](O)[C@@H]3O)[C@@H](O)[C@H]2O)c1
Right side:
- catechol: CHEBI:18135; formula C6H6O2, charge 0; SMILES Oc1ccccc1O
- CO2 [carbon dioxide]: CHEBI:16526; formula CO2, charge 0; SMILES O=C=O
- NADH [NADH(2−)]: CHEBI:57945; formula C21H27N7O14P2, charge -2; SMILES NC(=O)C1=CN([C@@H]2O[C@H](COP(=O)([O-])OP(=O)([O-])OC[C@H]3O[C@@H](n4cnc5c(N)ncnc54)[C@H](O)[C@@H]3O)[C@@H](O)[C@H]2O)C=CC1
Reaction SMILES (left to right): O=C([O-])[C@@]1(O)C=CC=C[C@@H]1O.NC(=O)C1=CC=C[N+]([C@@H]2O[C@H](COP(=O)([O-])OP(=O)([O-])OC[C@H]3O[C@@H](N4C=NC5=C4N=CN=C5N)[C@H](O)[C@@H]3O)[C@@H](O)[C@H]2O)=C1>>OC1=C(O)C=CC=C1.O=C=O.NC(=O)C1=CN([C@@H]2O[C@H](COP(=O)([O-])OP(=O)([O-])OC[C@H]3O[C@@H](N4C=NC5=C4N=CN=C5N)[C@H](O)[C@@H]3O)[C@@H](O)[C@H]2O)C=CC1
Status: approved, chemically balanced.
Gene Ontology function: GO:0047116 1,6-dihydroxycyclohexa-2,4-diene-1-carboxylate dehydrogenase activity
Cross-references: MetaCyc 1.3.1.25-RXN; KEGG R00813

Enzymes curated in Swiss-Prot (2 proteins, 2 organisms):
- Acinetobacter baylyi (strain ATCC 33305 / BD413 / ADP1): benD, 1,6-dihydroxycyclohexa-2,4-diene-1-carboxylate dehydrogenase (P07772)
- Pseudomonas putida (Arthrobacter siderocapsulatus): xylL, 1,6-dihydroxycyclohexa-2,4-diene-1-carboxylate dehydrogenase (P23102)

Literature: PMID:1740120, PMID:1629155
